CLDN20 (Homo sapiens): relations recorded in Comparative Toxicogenomics Database
Pathway Commons computed the links between genes from records about chemicals. Many just mean that two genes share a chemical or a treatment in the cited papers.

CLDN20 is affected by CGP 52608 [PMID 28238834]; Lactic Acid [PMID 30851411]; aflatoxin B1 [PMID 27153756]; butanal [PMID 26079696]; lead(0) [PMID 19921347]; valproic acid [PMID 26705709].
CLDN20 is in a complex with RORA.